Organism: Homo sapiens
Source: UniProt tissue, tissue

Members (5):
BACE2, CEP55, LYPD6, RELN, SLC6A7

Category: Temporal cortex